Reaction: 75 beta-D-glucose (MNXM1364060) + 225 alpha-D-glucose 1-phosphate (MNXM1364214) = Starch n=300 repeat units (80 repeat units amylose, 220 repeat units amylopectin, corresponds to maize starch) (MNXM146233) + 225 phosphate (MNXM9) + 74 H2O (WATER)
Not balanced or not checked.
Compounds:
- beta-D-glucose (MNXM1364060; chebi:15903), C6H12O6, charge 0, SMILES OC[C@H]1O[C@@H](O)[C@H](O)[C@@H](O)[C@@H]1O
- alpha-D-glucose 1-phosphate (MNXM1364214; chebi:58601), C6H11O9P, charge -2, SMILES O=P([O-])([O-])O[C@H]1O[C@H](CO)[C@@H](O)[C@H](O)[C@H]1O
- Starch n=300 repeat units (80 repeat units amylose, 220 repeat units amylopectin, corresponds to maize starch) (MNXM146233; biggM:starch300)
- phosphate (MNXM9; chebi:43474), HO4P, charge -2, SMILES [H]OP(=O)([O-])[O-]
- H2O (WATER; mnx:WATER), H2O, charge 0, SMILES [H]O[H]

The same reaction in each source database:
- ModelSEED: 74 H2O + 225 Phosphate + starch n=300 repeat units (80 repeat units amylose, 220 repeat units amylopectin, corresponds to maize starch) = 225 Glucose-1-phosphate + 75 beta-D-Glucose

Names: degradation of starch300 by phosphorylase, amylase, dextrinase, maltase (chloroplast), 1:3 glc-B:g1p (light-dep rxn); R_STARCH300DEGRB; degradation of starch300 by phosphorylase, amylase, dextrinase, maltase, 1:3 glc-B:g1p (light-dep rxn)

Source identifiers: ModelSEED rxn35510
MetaNetX MNXR180956
